Organism: Vesicomyosocius okutanii subsp. Calyptogena okutanii (strain HA)

Sub-pathway: glycine from L-serine
Step 1 of 1: Serine hydroxymethyltransferase, gene glyA (COSY_0584), UniProt A5CWI3, EC 2.1.2.1
  (6R)-5,10-methylene-5,6,7,8-tetrahydrofolate + glycine + H2O = (6S)-5,6,7,8-tetrahydrofolate + L-serine [RHEA:15481]
  Cofactors: pyridoxal 5'-phosphate
  Location: Cytoplasm
  Function: Catalyzes the reversible interconversion of serine and glycine with tetrahydrofolate (THF) serving as the one-carbon carrier. This reaction serves as the major source of one-carbon groups required for the biosynthesis of purines, thymidylate, methionine, and other important biomolecules. Also exhibits THF-independent aldolase activity toward beta-hydroxyamino acids, producing glycine and aldehydes, via a retro-aldol mechanism.
  Evidence for the pathway: by sequence model

Pathway: glycine biosynthesis (amino-acid biosynthesis) in Vesicomyosocius okutanii subsp. Calyptogena okutanii (strain HA).
